MIBiG BGC0001206: indolmycin

Organism: Streptomyces griseus subsp. griseus (NCBI taxon 67263)
Biosynthetic class: other
Locus: KM596502.1
Annotation: completeness unknown, quality questionable.

Compounds
indolmycin: C14H15N3O2, 257.1164 Da; SMILES [H][C@](C)(C1=CNC2=CC=CC=C12)[C@@]1([H])OC(NC)=NC1=O; bioactivity: antibacterial; database ids npatlas:NPA015391, pubchem:3082186

Genes, in cluster order
ind0 (AJT38681.1; 321 aa, - strand): Ind0
ind1 (AJT38682.1; 329 aa, + strand): Ind1
ind2 (AJT38683.1; 570 aa, + strand): Ind2
ind3 (AJT38684.1; 452 aa, + strand): Ind3. predicted role: biosynthetic, additional; domains AMP-binding
ind4 (AJT38685.1; 383 aa, + strand): Ind4. predicted role: biosynthetic, additional; domain order Aminotran_1_2
ind5 (AJT38686.1; 319 aa, + strand): Ind5. predicted role: biosynthetic, additional; domains 2-Hacid_dh_C
ind6 (AJT38687.1; 229 aa, + strand): Ind6
ind7 (AJT38688.1; 237 aa, + strand): Ind7. predicted role: biosynthetic, additional
ind8 (AJT38689.1; 361 aa, + strand): Ind8. predicted role: biosynthetic, additional; domain order Aminotran_1_2

References: PMID 25730866